# Ritlecitinib tosylate (USAN)
KEGG drug D11970
Also called: Ritlecitinib tosilate (JAN); Litfulo (TN)

Properties:
  Formula: C15H19N5O. C7H8O3S
  Exact mass: 457.1784
  Mol weight: 457.55

Efficacy:
  Antirheumatic, Janus kinase (JAK) inhibitor

Diseases:
  Alopecia areata

Targets:
  JAK3

Pathways of the targets:
  Chemokine signaling pathway (hsa04062)
  JAK-STAT signaling pathway (hsa04630)

Interactions:
  CYP inhibition: CYP3A, CYP1A2

Class:
  Anti-inflammatory
  DG01985  Disease modifying anti-rheumatic drug (DMARD)
  DG02020  JAK inhibitor
  Metabolizing enzyme inhibitor
  DG01634  CYP1A2 inhibitor
  DG02852  CYP3A/CYP3A4 inhibitor

Classification:
  Anatomical Therapeutic Chemical (ATC) classification > L ANTINEOPLASTIC AND IMMUNOMODULATING AGENTS > L04 IMMUNOSUPPRESSANTS > L04A IMMUNOSUPPRESSANTS > L04AF Janus-associated kinase (JAK) inhibitors > L04AF08 Ritlecitinib
  USP drug classification > Immunological Agents > Immunological Agents, Other > JAK Inhibitors > Ritlecitinib
  Therapeutic category of drugs in Japan > 3  Agents affecting metabolism > 39  Other agents affecting metabolism > 399  Miscellaneous > 3999  Others
  Drug groups > Anti-inflammatory > DG01985  Disease modifying anti-rheumatic drug (DMARD) > DG02020  JAK inhibitor
  Drug groups > Metabolizing enzyme inhibitor > DG01634  CYP1A2 inhibitor
  Drug groups > Metabolizing enzyme inhibitor > DG02852  CYP3A/CYP3A4 inhibitor
  Target-based classification of drugs > Protein kinases > Non-receptor tyrosine kinases > JAK family > JAK3
  New drug approvals in the USA [br08319.html] > New molecular entities and new therapeutic biological products
  New drug approvals in Europe [br08329.html] > European public assessment reports (EPAR) authorised medicine
  New drug approvals in Japan [br08318.html] > Drugs with new active ingredients
  New drug approvals in the USA, Europe and Japan [br08328.html] > Approval dates by FDA, EMA and PMDA
  Drug metabolizing enzymes and transporters [br08309.html] > Drug metabolizing enzymes

Comment:
  Therapeutic category: 3999
  ATC code: L04AF08
  Product: D11970<JP/US>

Cross-references:
  CAS: 2192215-81-7
  PubChem: 497620383
  ChEBI: 229234
